Reaction: Acetaldehyde + 2-Oxobutyrate <-> 5-Hydroxy-2-oxohexanoate (SABIO-RK)

Escherichia coli: Aldehyde-lyases (EC 4.1.2), hpcH (Q47098). Source: Comparison of two metal-dependent pyruvate aldolases related by convergent evolution: substrate specificity, kinetic mechanism, and substrate channeling (PMID 20364820).
  - 2-Oxobutyrate + Acetaldehyde => 5-Hydroxy-2-oxohexanoate; cofactor Co2+; rate law Michaelis-Menten; recombinant; pH 8, 25 °C; concentration(unknown compound) 0.0077 mg/ml, kcat/Km(Acetaldehyde) 400 ± 40 M^-1 s^-1, kcat 21.9 ± 0.6 s^-1, concentration(Co2+) 0.002 M, Km(Acetaldehyde) 0.0501 ± 0.0043 M